Automatic matches of the figure's words to Homo sapiens gene names (unchecked): HP, ESR1, SCAP, FASN, SCD, CREM, ACACA

Caption: GTF3C1 differentially expressed genes pathway developed by MetaCore. Experimental data from TCGA were linked to and visualized on pathway maps as thermometer-like figures. To study the gene networks and signaling pathways that could be affected by the chosen genes, we exported genes expressed with GTF3C1 and then uploaded them to the MetaCore platform for a path analysis. The MetaCore pathway analysis indicated that the “regulation of lipid metabolism_Regulation of lipid metabolism via LXR, NF-Y, and SREBP”-related pathway was correlated with colorectal cancer development.
Paper: Comprehensive Analysis of Prognostic and Genetic Signatures for General Transcription Factor III (GTF3) in Clinical Colorectal Cancer Patients Using Bioinformatics Approaches. Gangga Anuraga, et al. Curr Issues Mol Biol. 2021 Jun;43(1):2-20. PMC8935981, F9
Pathway figure: Comprehensive Analysis of Prognostic and Genetic Signatures for General Transcription Factor III (GTF3) in Clinical Colorectal Cancer Patients Using Bioinformatics Approaches
